Quinpirole
Mus musculus, Comparative Toxicogenomics Database, MeSH D019257

Quinpirole results in increased phosphorylation of protein:
- Cfl1 (PMID 27717053)

Quinpirole results in increased activity of protein:
- Odc1 (PMID 10354516)

Interactions in context:
- ADCY5 protein results in increased susceptibility to [2-(4-(2-carboxyethyl)phenethylamino)-5'-N-ethylcarboxamidoadenosine co-treated with Quinpirole] (PMID 12223546)
- ADCY5 protein results in increased susceptibility to [Colforsin co-treated with Quinpirole] (PMID 12223546)
- ADCY5 protein results in increased susceptibility to [dihydrexidine co-treated with Quinpirole] (PMID 12223546)
- ADCY5 protein results in increased susceptibility to [Quinpirole co-treated with VIP protein] (PMID 12223546)
- DRD2 protein affects the reaction [Quinpirole results in increased phosphorylation of CFL1 protein] (PMID 27717053)
- DRD2 affects the susceptibility to [2,3,4,5-Tetrahydro-7,8-dihydroxy-1-phenyl-1H-3-benzazepine co-treated with Quinpirole] (PMID 9547254)
- DRD2 results in increased susceptibility to Quinpirole (PMID 11790512)
- Quinpirole inhibits the reaction [Ovalbumin results in increased expression of GRIA1 protein modified form] (PMID 34624383)
- Quinpirole inhibits the reaction [Ovalbumin results in increased expression of GRIA2 protein modified form] (PMID 34624383)
- NPY protein results in decreased susceptibility to [2,3,4,5-Tetrahydro-7,8-dihydroxy-1-phenyl-1H-3-benzazepine co-treated with Quinpirole] (PMID 12183048)
- Quinpirole affects the reaction [Serotonin results in decreased phosphorylation of PPP1R1B protein] (PMID 11880652)
- Quinpirole affects the reaction [Serotonin results in increased phosphorylation of PPP1R1B protein] (PMID 11880652)
- RGS9 affects the susceptibility to Quinpirole (PMID 15728856)
- SLC18A2 protein affects the susceptibility to Quinpirole (PMID 12716422)

Effects on cell and tissue processes:
- DRD2 protein alternative form affects the reaction [Quinpirole promotes the reaction [HTT protein modified form results in increased cell death]], in Corpus Striatum, Neurons, Cells, Cultured (PMID 27717053)
- Quinpirole promotes the reaction [HTT protein modified form results in increased cell death], in Corpus Striatum, Neurons, Cells, Cultured (PMID 27717053)
- Quinpirole inhibits the reaction [INS protein results in increased establishment of protein localization to plasma membrane], in 3T3-L1 Cells (PMID 30591588)
- Quinpirole inhibits the reaction [[INS protein results in increased establishment of protein localization to plasma membrane] which affects the localization of SLC2A4 protein], in 3T3-L1 Cells (PMID 30591588)
- Quinpirole results in decreased inhibitory postsynaptic potential, in Brain, Neurons (PMID 11790512)
- Quinpirole inhibits the reaction [decamethrin results in increased locomotory behavior] (PMID 25630971)
- Quinpirole results in decreased locomotory behavior (PMID 25630971)
- Quinpirole inhibits the reaction [Ovalbumin results in increased neurotransmitter receptor internalization], in Olfactory Bulb, Neurons (PMID 34624383)
- Quinpirole inhibits the reaction [[Ovalbumin results in increased neurotransmitter receptor internalization] which affects the localization of GRIA2 protein], in Olfactory Bulb, Neurons (PMID 34624383)
- Quinpirole inhibits the reaction [Ovalbumin results in increased positive regulation of apoptotic process], in Olfactory Bulb (PMID 34624383)
- Quinpirole inhibits the reaction [Ovalbumin results in increased positive regulation of microglial cell activation], in Olfactory Bulb, Microglia (PMID 34624383)
- Quinpirole inhibits the reaction [[Ovalbumin results in increased positive regulation of microglial cell activation] which results in increased positive regulation of neuron apoptotic process], in Olfactory Bulb, Microglia (PMID 34624383)
- Quinpirole inhibits the reaction [Ovalbumin results in increased positive regulation of protein localization to cell surface], in Olfactory Bulb, Neurons (PMID 34624383)
- Quinpirole inhibits the reaction [[Ovalbumin results in increased positive regulation of protein localization to cell surface] which affects the localization of GRIA1 protein], in Olfactory Bulb, Neurons (PMID 34624383)
- Quinpirole affects the reaction [HU 211 affects transmission of nerve impulse], in Brain, Neurons (PMID 26498506)
